Organism: Homo sapiens

Regulation collected from pathway and interaction resources:
- AR (Androgen receptor) regulates transcription of [this gene product] [HTRIdb; PMID 20610535]
- HAND2 (Heart- and neural crest derivatives-expressed protein 2) represses transcription of [this gene product] [GOA; PMID 24161931]
- Binding partners, no direction known: TLE1 [HPRD, Lit-BM-17; PMID 9854018]

Intercellular roles and location: intracellular, transmembrane

Target: UTY
Identifier: O14607
Protein name: Histone demethylase UTY